Ligand: GLS2+SLC17A6
Organism: Homo sapiens

Receptors in cell-cell communication lists:
1. GRIA1 (Glutamate receptor 1): listed by OmniPath ligrecextra; PMID 24155668, 14612154
2. GRIA2 (Glutamate receptor 2): listed by OmniPath ligrecextra; PMID 24155668, 14612154
3. GRIA3 (Glutamate receptor 3): listed by OmniPath ligrecextra; PMID 24155668, 14612154
4. GRIA4 (Glutamate receptor 4): listed by OmniPath ligrecextra; PMID 24155668, 14612154
5. GRIK1 (Glutamate receptor ionotropic, kainate 1): listed by OmniPath ligrecextra; PMID 24155668, 14612154
6. GRIK1+GRIK4: listed by OmniPath ligrecextra; PMID 31776169, 32594024, 24155668
7. GRIK1+GRIK5: listed by OmniPath ligrecextra; PMID 31776169, 32594024, 24155668
8. GRIK2 (Glutamate receptor ionotropic, kainate 2): listed by OmniPath ligrecextra; PMID 24155668, 14612154
9. GRIK2+GRIK4: listed by OmniPath ligrecextra; PMID 31776169, 32594024, 24155668
10. GRIK2+GRIK5: listed by OmniPath ligrecextra; PMID 31776169, 32594024, 24155668
11. GRIK3 (Glutamate receptor ionotropic, kainate 3): listed by OmniPath ligrecextra; PMID 24155668, 14612154
12. GRIK3+GRIK4: listed by OmniPath ligrecextra; PMID 31776169, 32594024, 24155668
13. GRIK3+GRIK5: listed by OmniPath ligrecextra; PMID 31776169, 32594024, 24155668
14. GRIN1+GRIN2A: listed by OmniPath ligrecextra; PMID 31776169, 32594024, 24155668
15. GRIN1+GRIN2B: listed by OmniPath ligrecextra; PMID 31776169, 32594024, 24155668
16. GRIN1+GRIN2C: listed by OmniPath ligrecextra; PMID 31776169, 32594024, 24155668
17. GRIN1+GRIN2D: listed by OmniPath ligrecextra; PMID 31776169, 32594024, 24155668
18. GRM1 (Metabotropic glutamate receptor 1): listed by OmniPath ligrecextra; PMID 24155668, 14612154
19. GRM2 (Metabotropic glutamate receptor 2): listed by OmniPath ligrecextra; PMID 24155668, 14612154
20. GRM3 (Metabotropic glutamate receptor 3): listed by OmniPath ligrecextra; PMID 24155668, 14612154
21. GRM4 (Metabotropic glutamate receptor 4): listed by OmniPath ligrecextra; PMID 24155668, 14612154
22. GRM5 (Metabotropic glutamate receptor 5): listed by OmniPath ligrecextra; PMID 24155668, 14612154
23. GRM6 (Metabotropic glutamate receptor 6): listed by OmniPath ligrecextra; PMID 24155668, 14612154
24. GRM7 (Metabotropic glutamate receptor 7): listed by OmniPath ligrecextra; PMID 24155668, 14612154
25. GRM8 (Metabotropic glutamate receptor 8): listed by OmniPath ligrecextra; PMID 24155668, 14612154